# Rv3095 regulon

Organism: Mycobacterium tuberculosis H37Rv
Source: Abasy Atlas

Activated targets (1):
- Rv3095, HTH-type transcriptional regulator: weak evidence

Repressed targets (1):
- Rv3094c, hypothetical protein: weak evidence

Regulator gene: HTH-type transcriptional regulator
